MNXR145573: melibiitol galactohydrolase

Reaction: D-galactose (MNXM1108176) + D-sorbitol (MNXM736685) = alpha-D-Galp-(1->6)-D-Glc-OH (MNXM738847) + H2O (WATER)
Mass and charge balanced.
Compounds:
- D-galactose (MNXM1108176; chebi:4139), C6H12O6, charge 0, SMILES OC[C@H]1OC(O)[C@H](O)[C@@H](O)[C@H]1O
- D-sorbitol (MNXM736685; chebi:17924), C6H14O6, charge 0, SMILES OC[C@@H](O)[C@@H](O)[C@H](O)[C@@H](O)CO
- alpha-D-Galp-(1->6)-D-Glc-OH (MNXM738847; chebi:153263), C12H24O11, charge 0, SMILES OC[C@H](O)[C@@H](O)[C@H](O)[C@H](O)CO[C@H]1O[C@H](CO)[C@H](O)[C@H](O)[C@H]1O
- H2O (WATER; mnx:WATER), H2O, charge 0, SMILES [H]O[H]
EC numbers: 3.2.1.22 (alpha-galactosidase)

The same reaction in each source database:
- KEGG R02926 (melibiitol galactohydrolase): Melibiitol + H2O <=> D-Sorbitol + D-Galactose
- ModelSEED rxn02093 (Melibiitol galactohydrolase; Alpha-galactosidase; R02926): H2O + Melibiitol = Galactose + Sorbitol
- ModelSEED rxn34777 (Melibiitol galactohydrolase; Alpha-galactosidase; R_MLGH): H2O + Melibiitol = Galactose + Sorbitol
